MNXR193520: reaction in the MetaNetX namespace

Reaction: UDP + alpha-D-GlcNAc-(1->4)-beta-D-Gal-(1->3)-alpha-D-GlcNAc-PP-undecaprenol + H(+) = UDP-N-acetyl-alpha-D-glucosamine + beta-D-Gal-(1->3)-alpha-D-GlcNAc-di-trans,octa-cis-undecaprenyl diphosphate
Mass and charge balanced.
Compounds:
- UDP (MNXM1102128; chebi:58223), C9H11N2O12P2, charge -3, SMILES O=C1C=CN([C@@H]2O[C@H](COP(=O)([O-])OP(=O)([O-])[O-])[C@@H](O)[C@H]2O)C(=O)N1
- alpha-D-GlcNAc-(1->4)-beta-D-Gal-(1->3)-alpha-D-GlcNAc-PP-undecaprenol (MNXM1132567; metacycM:CPD-23833), C77H126N2O22P2, charge -2, SMILES CC(=O)N[C@H]1[C@@H](O[C@@H]2[C@H](O)[C@@H](O)[C@H](O[C@H]3[C@H](O)[C@@H](CO)O[C@H](OP(=O)([O-])OP(=O)([O-])OC/C=C(/C)CC/C=C(/C)CC/C=C(/C)CC/C=C(/C)CC/C=C(/C)CC/C=C(/C)CC/C=C(/C)CC/C=C(/C)CC/C=C(\C)CC/C=C(\C)CCC=C(C)C)[C@@H]3NC(C)=O)O[C@@H]2CO)O[C@H](CO)[C@@H](O)[C@@H]1O
- H(+) (MNXM1; mnx:PROTON), H, charge 1, SMILES [H+]
- UDP-N-acetyl-alpha-D-glucosamine (MNXM1104529; chebi:57705), C17H25N3O17P2, charge -2, SMILES CC(=O)N[C@H]1[C@@H](OP(=O)([O-])OP(=O)([O-])OC[C@H]2O[C@@H](N3C=CC(=O)NC3=O)[C@H](O)[C@@H]2O)O[C@H](CO)[C@@H](O)[C@@H]1O
- beta-D-Gal-(1->3)-alpha-D-GlcNAc-di-trans,octa-cis-undecaprenyl diphosphate (MNXM1368185; chebi:73973), C69H113NO17P2, charge -2, SMILES CC(=O)N[C@H]1[C@@H](OP(=O)([O-])OP(=O)([O-])OC/C=C(/C)CC/C=C(/C)CC/C=C(/C)CC/C=C(/C)CC/C=C(/C)CC/C=C(/C)CC/C=C(/C)CC/C=C(/C)CC/C=C(\C)CC/C=C(\C)CCC=C(C)C)O[C@H](CO)[C@@H](O)[C@@H]1O[C@@H]1O[C@H](CO)[C@H](O)[C@H](O)[C@H]1O
EC numbers: 2.4.1

The same reaction in each source database:
- MetaCyc RXN-21910: UDP-N-acetyl-alpha-D-glucosamine + beta-D-Gal-(1->3)-alpha-D-GlcNAc-PP-Und => UDP + alpha-D-GlcNAc-(1->4)-beta-D-Gal-(1->3)-alpha-D-GlcNAc-PP-undecaprenol + H+
